# B4GALNT1, beta-1,4-N-acetyl-galactosaminyl transferase 1 (Macaca mulatta)

Lipid-related gene in the LIPID MAPS Proteome Database (LMP013872). Gene ID 715317. UniProt F6R9K4.

Map Location: chromosome:11
KEGG pathways: Glycosphingolipid biosynthesis - ganglio series; Metabolic pathways
GO function: transferase activity, transferring hexosyl groups (IEA)
GO process: ganglioside biosynthetic process (IEA); lipid glycosylation (IEA); lipid storage (IEA); spermatogenesis (IEA)
GO component: integral component of Golgi membrane (IEA)
Domains: Ganglioside GM2 synthase; Glycosyltransferase 2-like; Nucleotide-diphospho-sugar transferases